Organism: Bacillus subtilis 168
Source: SubtiWiki

Genes in order:
1. pucA (BSU_32510): xanthine dehydrogenase
2. pucB (BSU_32500): xanthine dehydrogenase
3. pucC (BSU_32490): xanthine dehydrogenase
4. pucD (BSU_32480): xanthine dehydrogenase
5. pucE (BSU_32470): xanthine dehydrogenase

Activated by: pucR
Sigma factor: sigA

Operon: pucA to pucE operon
